Pathway figure: Function-blocking ERBB3 antibody inhibits the adaptive response to RAF inhibitor
Paper: Function-blocking ERBB3 antibody inhibits the adaptive response to RAF inhibitor. Curtis H. Kugel, et al. Cancer Res. ;74(15):4122-4132. PMC4120074, F7
Possible Homo sapiens genes, matched automatically to the figure's text: NRG1, ERBB2, ERBB3, BRAF

Caption: Vemurafenib treatment relieves a negative feedback on ERBB3 transcription resulting in an increase of ERBB3 at the membrane. In the presence of its ligand, NRG1, ERBB3 heterodimerizes with ERBB2 to become active. Active ERBB3 recruits PI3K, which signals to the AKT pathway promoting survival of mutant BRAF melanoma cells treated with vemurafenib. Treatment with the anti-ERBB3 monoclonal antibody huHER3-8 outcompetes NRG1 and prevents the activation of ERBB3 and AKT signaling and enhances the efficacy of vemurafenib treatment.
